Beta-enolase (gene ENO3, UniProt B3A0L6, HMDBP13182); also called 2-phospho-D-glycerate hydro-lyase, Enolase 3, Muscle-specific enolase, Skeletal muscle enolase, MSE

Organism: Gadus morhua
EC: 4.2.1.11

Reactions
reaction R00658 (experimental data)

Pathways
glycolysis

Gene Ontology
Biological process: glycolysis
Cellular component: cytoplasm
Molecular function: metal ion binding; phosphopyruvate hydratase activity

References
PMID 23786287